JMJD6
Organism: Homo sapiens
Identifier: Q6NYC1
Protein name: Bifunctional arginine demethylase and lysyl-hydroxylase JMJD6

Regulation collected from pathway and interaction resources:
PTDSS1 (Phosphatidylserine synthase 1) activates JMJD6 [EMBRACE, Fantom5, HPMR, Ramilowski2015, Wang, connectomeDB2020, iTALK; PMID 10811223]
FOXP3 (Forkhead box protein P3) regulates transcription of JMJD6 [HTRIdb; PMID 20554955]
Binding partners, no direction known: BRD4 [DIP, HINT, IntAct, Lit-BM-17; PMID 27291650, 24360279, 29176719, 33961781, 23455924, 21555454]; CCNL1 [HINT, IntAct; PMID 33961781, 23455924]; FAM9A [HINT, Lit-BM-17; PMID 33961781, 23455924, 26186194]; NAA50 [HuRI, IntAct; PMID 25416956, 32296183]; PRPF38A [HINT, IntAct, Lit-BM-17; PMID 33961781, 23455924, 21555454]; RSRC1 [HINT, Lit-BM-17; PMID 33961781, 21555454, 23455924, 26186194]; TP53 [DIP, IntAct; PMID 24667498]; U2AF1 [HINT, IntAct, Lit-BM-17; PMID 33961781, 23455924]; ZCCHC17 [HINT, IntAct, Lit-BM-17; PMID 33961781, 23455924]

Intercellular roles and location: cell surface, cell surface ligand, extracellular, intracellular, plasma membrane transmembrane